1-(4-hydroxyiminomethylpyridinium)-3-pyridiniumpropane
Homo sapiens, Comparative Toxicogenomics Database, MeSH C524606

1-(4-hydroxyiminomethylpyridinium)-3-pyridiniumpropane results in decreased activity of protein:
- ACHE (PMID 26210933)

Interactions in context:
- 1-(4-hydroxyiminomethylpyridinium)-3-pyridiniumpropane inhibits the reaction [cyclohexyl methylphosphonofluoridate results in decreased activity of ACHE protein] (PMID 26210933)
- 1-(4-hydroxyiminomethylpyridinium)-3-pyridiniumpropane inhibits the reaction [Paraoxon results in decreased activity of ACHE protein] (PMID 26210933)
- 1-(4-hydroxyiminomethylpyridinium)-3-pyridiniumpropane inhibits the reaction [tabun results in decreased activity of ACHE protein] (PMID 26210933)
